hsa-miR-605-3p
Organism: Homo sapiens
Identifier: MIMAT0026621

Regulation collected from pathway and interaction resources:
- TP53 (Cellular tumor antigen p53) induces transcription of hsa-miR-605-3p [TransmiR; PMID 27216701]